RBM5 targets in the EGFR Signaling pathway
RBM5 reduces small cell lung cancer growth, increases cisplatin sensitivity and regulates key transformation-associated pathways. Julie J. Loiselle, et al. Heliyon. 2016 Nov;2(11):e00204. PMC5133678, F7

RBM5 targets in the EGFR Signaling pathway. Network analysis results of RBM5 targets (identified by RIP-Seq) in a portion of the EGFR Signaling pathway. Purple indicates that the gene was identified as an RBM5 target.

Text mining of the figure suggests these Homo sapiens genes: NR4A1, TSC2, PHLPP1, FOXO3, FOXO1, FOXO4, CASP9, CDKN1A, GSK3A, PDPK1, PDE1A, PRKCG, BAD, TRIB3, PDE1C, CALM1, PHLPP2, CAMK4, PRKCA, CREB1, THEM4, PRKCD, PDE1B, PRKACG, PRKACA, PRKAR1A, AP2B1, AP2A1, AP2A2, CLTA, STAM, ADAM17, SPRY1, SHC1, SPRY2, SOS1, CRB2, YWHAB, NRAS, HRAS, RAF1, KRAS, CDC42, CDK1, MAP2K1, ADAM10, GAB1, PTPN11, CSK, JAK1, ADAM12, MAK, MAPK3, MAPK1
